Potentiating immune response by activating TLR signaling pathways.With the exception of TLR3, all TLRs activate MyD88 dependent pathway which leads to NFKB mediated proinflammatory cytokine upregulation
Combating biothreat pathogens: ongoing efforts for countermeasure development and unique challenges. Allen J. Duplantier, et al. Drug Discovery Targeting Drug-Resistant Bacteria. 2020 :171-222. PMC7258707, F7

Potentiating immune response by activating TLR signaling pathways.With the exception of TLR3, all TLRs activate MyD88 dependent pathway which leads to NF-κB mediated proinflammatory cytokine upregulation. TLR3 and TLR4 can activate TRIF-dependent pathway which leads to IRF3 mediated interferon stimulated gene upregulation. TLR2 and TLR4 reside on the cell membrane whereas TLR3/7/9 are localized in the endosomal compartment. TLR, Toll-like receptor.

Possible Homo sapiens genes, matched automatically to the figure's text: TLR4, TLR2, CD14, MYD88, TIRAP, TLR3, TLR9, TLR7, TRAF6, TBK1, IRF3
